Possible Homo sapiens genes, matched automatically to the figure's text: SOX2, PML, BAX, APC, CAT
Possible Mus musculus genes, matched automatically to the figure's text: Sox2, Pml, Bax, Apc, Cat

Caption: (a) In SCC p63 is co-amplified with ACTL6a []. Their interaction maintains the proliferative state of the tumor cells together with other subunits of the BAF-complex []. The p63-ACTL6a interaction is also important in the regulation of the Hippo-YAP signaling pathway in cancer [, , ]. Similarly, the amplification of SOX2 in SCC results in the interaction with p63 and the proliferation regulation of cancer cell, among other co-regulated genes []. (b) To allow the cancer cell survival p63 can inhibit the proliferation program through its interactors. The p63 interaction with HDAC PML and p73 inhibits the transcription of pro-apoptotic gene, such as BAX and PUMA []. The interaction of p63 with iASPP leads to apoptosis inhibition only when p53 is mutated []. (c) The interaction of p63 with APC complex is also mediated by the p53 mutation. Under this condition, the β-catenin accumulation occurs in the nucleus leading to the aberrant regulation of the Wnt pathway, also mediated by p63-TCF/LEF interaction [, ]. Moreover, the p63-p300 contributes to the β-catenin accumulation in the nucleus []. Lastly the p63/SMAD/mutant-p53 complex formation is observed in cancer and leads to the down-regulation of metastasis suppressor genes [].
Paper: Distinct interactors define the p63 transcriptional signature in epithelial development or cancer. Rosalba Pecorari, et al. Biochem J. 2022 Jun 30;479(12):1375-1392. PMC9250260, F3
Pathway figure: p63 regulated pathway in cancer
